Reaction catalysed:
- 24-methylenecycloartanol + 6 Fe(II)-[cytochrome b5] + 3 O2 + 5 H(+) = 4alpha-carboxy-4beta,14alpha-dimethyl-9beta,19-cyclo-5alpha-ergost-24(24(1))-en-3beta-ol + 6 Fe(III)-[cytochrome b5] + 4 H2O
Rhea reactions: 24-methylenecycloartanol + 6 Fe(II)-[cytochrome b5] + 3 O2 + 5 H(+) = 4alpha-carboxy-4beta,14alpha-dimethyl-9beta,19-cyclo-5alpha-ergost-24(24(1))-en-3beta-ol + 6 Fe(III)-[cytochrome b5] + 4 H2O (RHEA:58832)
Cofactors recorded on its proteins: Fe cation (2)

Swiss-Prot proteins (2 in 1 organisms):
- Arabidopsis thaliana (Mouse-ear cress): SMO1-1 (Q8L7W5), SMO1-2 (Q1EC69)

This is EC 1.14.18.10, plant 4,4-dimethylsterol C-4alpha-methyl-monooxygenase.
Class: Oxidoreductases (EC 1.-.-.-) > Acting on paired donors, with incorporation or reduction of molecular oxygen. The oxygen incorporated need not be derived from O2 (EC 1.14.-.-) > With another compound as one donor, and incorporation of one atom of oxygen (EC 1.14.18.-)
Comments:
- This plant enzyme catalyzes a step in the biosynthesis of sterols.
- It acts on the 4alpha-methyl group of the 4,4-dimethylated intermediate 24-methylenecycloartanol and catalyzes three successive oxidations, turning it into a carboxyl group.
- The carboxylate is subsequently removed by EC 1.1.1.418, which also catalyzes the epimerization of the remaining 4beta-methyl into the 4alpha position.
- Unlike the fungal/animal enzyme EC 1.14.18.9, this enzyme is not able to remove the methyl group from C-4-monomethylated substrates.
- That activity is performed in plants by a second enzyme, EC 1.14.18.11.
